Mayya2005_STATmodule (BioModels BIOMD0000000167)

Organism: cellular organisms
Publication: PMID 17091582
Annotated as: KEGG hsa04630, GO:0042509

The model reproduces Fig 2B of the paper. Model successfully reproduced using MathSBML.

Compartments: nuc (size 1) GO:0005634; sol (size 14.625) GO:0005576; nm (size 1) GO:0031965

Species
- stat_sol [sol]: initial 1; UniProt P42224 STAT1
- Pstat_sol [sol]: initial 0; UniProt P42224 STAT1
- statKinase_sol [sol]: fixed
- PstatDimer_sol [sol]: initial 0; UniProt P42224 STAT1
- PstatDimer_nuc [nuc]: initial 0; UniProt P42224 STAT1
- stat_nuc [nuc]: initial 0; UniProt P42224 STAT1
- Pstat_nuc [nuc]: initial 0; UniProt P42224 STAT1
- statPhosphatase_nuc [nuc]: initial 0.05
- species_test [sol]: initial 0

Reactions
1. PstatDimerisation: 2 Pstat_sol [sol] <=> PstatDimer_sol [sol]
   rate = (Kf_PstatDimerisation * Pstat_sol^2 + -Kr_PstatDimerisation * PstatDimer_sol) * sol
   with Kf_PstatDimerisation = 0.6 10^-6 mole^-1 litre second^-1, Kr_PstatDimerisation = 0.03 second^-1
   GO:0046983
2. statDephosphorylation: Pstat_nuc [nuc] <=> stat_nuc [nuc]
   modifier: statPhosphatase_nuc [nuc] (raises the rate)
   rate = Kcat_dephos * statPhosphatase_nuc * Pstat_nuc * 1 / (Km_dephos + Pstat_nuc) * nuc
   with Kcat_dephos = 1 second^-1, Km_dephos = 2 10^-6 mole litre^-1
   GO:0006470
3. statPhosphorylation: stat_sol [sol] <=> Pstat_sol [sol] + species_test [sol]
   modifier: statKinase_sol [sol] (raises the rate)
   rate = Kcat_phos * statKinase_sol * stat_sol * 1 / (Km_phos + stat_sol) * sol
   with Kcat_phos = 1 second^-1, Km_phos = 4 10^-6 mole litre^-1
   GO:0042508
4. PstatDimerisationNuc: 2 Pstat_nuc [nuc] <=> PstatDimer_nuc [nuc]
   rate = (Kf_PstatDimerisation * Pstat_nuc^2 + -Kr_PstatDimerisation * PstatDimer_nuc) * nuc
   with Kf_PstatDimerisation = 0.6 10^-6 mole^-1 litre second^-1, Kr_PstatDimerisation = 0.03 second^-1
   GO:0046983
5. PstatDimer_ import: PstatDimer_sol [sol] <=> PstatDimer_nuc [nuc]
   rate = PstatDimer_impMax * PstatDimer_sol * 1 / (Kpsd_imp + PstatDimer_sol) * nm
   with PstatDimer_impMax = 0.045 10^-6 mole litre^-1 10^-6 metre^-2 second^-1, Kpsd_imp = 0.3 10^-6 mole litre^-1
   GO:0007262
6. stat_export: stat_sol [sol] <=> stat_nuc [nuc]
   rate = nuc * stat_expMax * stat_nuc * 1 / (Ks_exp + stat_nuc) * nm
   with stat_expMax = -0.06 10^-6 mole litre^-1 10^-6 metre^-2 second^-1, Ks_exp = 0.6 10^-6 mole litre^-1
7. stat_import: stat_sol [sol] <=> stat_nuc [nuc]
   rate = nuc * stat_impMax * stat_sol * 1 / (Ks_imp + stat_sol) * nm
   with stat_impMax = 0.003 10^-6 mole litre^-1 10^-6 metre^-2 second^-1, Ks_imp = 3 10^-6 mole litre^-1
   GO:0007262

Rules and equations
- statKinase_sol = {0.01 * sin(0.001571 * (-500 + time)) if time > 500 and time < 2502.55; otherwise 0}